# miR-183
Type: non-coding RNA
Organism: Homo sapiens
Identifier: URS000232E153_9606

Targets:
miR-183 (non-coding RNA) destabilizes PPP2CA by post transcriptional regulation. PMID 31694919
miR-183 (non-coding RNA) destabilizes TRIM27 by post transcriptional regulation. PMID 31694919